PDAP1: innate immunity interactions
Curated in InnateDB. Organism: Homo sapiens.

APP interacts with PDAP1 (physical association). protein array, PMID 21832049
Ubiquitination reaction involving PDAP1 and UBB (ubiquitination reaction). ubiquitinase assay, T cell, T-lymphocyte cell line, PMID 24816145